Regulatory module: Module M81: potassium ion transport
Species: Bacillus subtilis subsp. subtilis str. 168
Database: Abasy Atlas
Enriched processes: potassium ion transport (GO:0006813, q = 1.5e-04); cobalt ion transport (GO:0006824, q = 1.6e-07); copper ion transport (GO:0006825, q = 4.6e-02); zinc ion transport (GO:0006829, q = 6.3e-04)
Method: natural decomposition of the regulatory network into locally independent modules

Genes:
- cadA
- czcD: cadmium, cobalt and zinc/H
- czcO
- czrA: ArsR family transcriptional regulator
